Curated chemical-gene interactions, Comparative Toxicogenomics Database
Organism: Sus scrofa

The compound results in decreased expression of mRNA:
- AKR1C4, CYB5A, CYP11A1, CYP17A1, CYP19A1, CYP21A2, HSD17B4, HSD3B1, INSL3, NR0B1, STAR (PMID 26055946)

The compound results in increased expression of mRNA:
- CYP1A1, CYP51, FTL, HMGCR (PMID 26055946)
- IFNG, IL4 (PMID 23344983)

The compound affects the activity of protein:
- LHB (PMID 26055946)

Interactions in context:
- the compound inhibits the reaction [LHB protein results in increased secretion of Estradiol] (PMID 26055946)
- the compound inhibits the reaction [LHB protein results in increased secretion of Testosterone] (PMID 26055946)

Effects on cell and tissue processes:
- the compound affects androgen metabolic process, in Leydig Cells, Cells, Cultured (PMID 26055946)
- [the compound affects androgen metabolic process] which results in increased abundance of Testosterone, in Leydig Cells, Cells, Cultured (PMID 26055946)
- the compound affects estrogen metabolic process, in Leydig Cells, Cells, Cultured (PMID 26055946)
- [the compound affects estrogen metabolic process] which results in increased abundance of Estradiol, in Leydig Cells, Cells, Cultured (PMID 26055946)
- the compound affects glutathione metabolic process, in Spleen (PMID 23344983)
- the compound affects glutathione metabolic process, in Liver (PMID 21550099)
- [the compound affects glutathione metabolic process] which results in decreased abundance of Glutathione, in Spleen (PMID 23344983)
- [the compound affects glutathione metabolic process] which results in increased abundance of Glutathione, in Liver (PMID 21550099)
- the compound results in decreased inorganic ion homeostasis, in Spleen (PMID 23344983)
- the compound results in decreased inorganic ion homeostasis, in Liver (PMID 23344983)
- the compound results in decreased inorganic ion homeostasis, in Bone and Bones (PMID 23344983)
- [the compound results in decreased inorganic ion homeostasis] which results in increased abundance of Lead, in Spleen (PMID 23344983)
- [the compound results in decreased inorganic ion homeostasis] which results in increased abundance of Lead, in Liver (PMID 23344983)
- [the compound results in decreased inorganic ion homeostasis] which results in increased abundance of Lead, in Bone and Bones (PMID 23344983)
- [the compound results in decreased inorganic ion homeostasis] which results in increased abundance of Selenium, in Spleen (PMID 23344983)
- [the compound results in decreased inorganic ion homeostasis] which results in increased abundance of Selenium, in Liver (PMID 23344983)
- the compound affects metal ion homeostasis, in Liver (PMID 21550099)
- the compound affects metal ion homeostasis, in Bone and Bones (PMID 21550099)
- [the compound affects metal ion homeostasis] which results in increased abundance of Lead, in Liver (PMID 21550099)
- [the compound affects metal ion homeostasis] which results in increased abundance of Lead, in Bone and Bones (PMID 21550099)
- the compound results in increased positive regulation of glutathione peroxidase activity, in Spleen (PMID 23344983)
- the compound results in increased positive regulation of glutathione peroxidase activity, in Liver (PMID 21550099)
- the compound results in increased positive regulation of T-helper 1 type immune response, in Spleen (PMID 23344983)
- the compound affects vitamin A metabolic process, in Liver (PMID 21550099)
- [the compound affects vitamin A metabolic process] which results in decreased abundance of Vitamin A metabolite, in Liver (PMID 21550099)
- the compound affects vitamin E metabolic process, in Liver (PMID 21550099)
- [the compound affects vitamin E metabolic process] which results in increased abundance of alpha-Tocopherol, in Liver (PMID 21550099)

Compound: Industrial Waste (MeSH D007220)
